EFNA2: pathway-derived functional interactions
Reactome functional interaction network. Organism: Homo sapiens.

- EFNA2 acts on [activation] RHOA.
- EFNA2 is functionally linked, without direction, to [same complex, shared input] EPHA1, EPHA10, EPHA2, EPHA3, EPHA4, EPHA5, EPHA6, EPHA7, EPHA8.
- EFNA2 is functionally linked, without direction, to [same complex] ADAM10.
- EFNA2 is functionally linked, without direction, to [shared input] EFNA1, EFNA3, EFNA4, EFNA5, EFNB1, EFNB2, EFNB3, EPHB1, EPHB2, EPHB3, EPHB4, EPHB6.